Pathway figure: Second messenger pathways activated by GLP-1 and GIP receptors
Paper: Incretin Hormones GLP-1 and GIP Normalize Energy Utilization and Reduce Inflammation in the Brain in Alzheimer’s Disease and Parkinson’s Disease: From Repurposed GLP-1 Receptor Agonists to Novel Dual GLP-1/GIP Receptor Agonists as Potential Disease-Modifying Therapies. Christian Hölscher, et al. CNS Drugs. 2025 Sep 12;39(12). PMC12602575, F3
Automatic matches of the figure's words to Homo sapiens gene names (unchecked): GIP, BAX, BIK, CASP9, CASP3

Caption: Overview of the second messenger pathways activated by GLP-1 and GIP receptors. The main pathway for both receptors is the cAMP-PKA-CREB pathway. However, these receptors can form dual receptor dimers that increase cAMP activity [104]. The receptors can furthermore activate PLC-IP3k-PKB under certain conditions [103]. These pathways play important roles in normalizing energy utilization and cell repair as well as synaptic activity and autophagy. In microglia, the activation of these receptors reduces the chronic inflammation response and release of proinflammatory cytokines [193]. GLP-1R glucagon-like peptide 1 receptor, GIP glucose-dependent insulinotropic polypeptide, cAMP cyclic AMP, GIPR glucose-dependent insulinotropic polypeptide/gastric inhibitory peptide receptor, PKA protein kinase A, PLC phospholipase C, PI3K phosphoinositide 3 kinase, PKB/Akt protein kinase B, AC adenylate cyclase, EPAC exchange proteins directly activated by cAMP, MAPK mitogen-activated protein kinase, mTOR mammalian target of rapamycin, ERK extracellular signal-regulated kinase, CREB cyclic AMP response element binding protein, P90RSK ribosomal S6 kinase, PPAR peroxisome proliferator-activated receptor family, MEK1/2 MAPK or ERK kinases, PGC-1α peroxisome proliferator-activated receptor γ coactivator 1-α, c-Raf rapidly accelerated fibrosarcoma (Raf) proto-oncogene serine/threonine-protein kinase Mcl1 myeloid cell leukemia protein-1, Casp-9 caspase 9, Casp-3 caspase 3, Bax BCL2 associated X, apoptosis regulator, Bik Bcl-2-Interacting Killer, Bcl-2 B cell lymphoma 2 apoptotic signaling peptides
